Pathway figure: Predicted function of miRNAs interacting with circPSEN1s is summarized in this picture
Paper: Presenilin-1-Derived Circular RNAs: Neglected Epigenetic Regulators with Various Functions in Alzheimer’s Disease. Nima Sanadgol, et al. Biomolecules. 2023 Sep;13(9):1401. PMC10527059, F4
Text mining of the figure suggests these Homo sapiens genes: MIR4279, BACE2, RNF157, PTMA, GJD3, SMAD2, SMAD3, INCENP, MRPS15, WTIP, SMAD4, TGFBR1, LATS2, E2F4, ID4, ID3, ID2

Caption: The predicted function of miRNAs interacting with circPSEN1s is summarized in this picture. circPSEN1s act as sponges for specific miRNAs, including miR-597-3p, miR-616-3p, miR-1972, miR-4279, miR-4668-5p, miR-4687-3p, miR-5584-5p, and miR-6755-3p. This interaction leads to the rescue of their target mRNAs, which can be either specific (WTIP (WT1 interacting protein), TGIF (TGFB induced factor homeobox 1), SMAD4 (SMAD family member 4), PPP1CB (protein phosphatase 1 catalytic subunit beta), and BMPR1A (bone morphogenetic protein receptor type 1A)) or common (QSER1 (glutamine and serine-rich 1), BACE2 (beta-secretase 2), RNF157 (ring finger protein 157), PTMA (prothymosin alpha), and GJD3 (gap junction protein delta 3)). As a result, the TGF-beta (transforming growth factor β) and Hippo (hippopotamus) signaling pathways are predominantly influenced.
